An enzyme

The enzyme described above: Transferred to 1.14.13.242
EC 1.14.12.4
Class: Oxidoreductases > Acting on paired donors, with incorporation or reduction of molecular oxygen > With NADH or NADPH as one donor, and incorporation of two atoms of oxygen into the other donor

Comment
- Transferred entry: 3-hydroxy-2-methylpyridinecarboxylate dioxygenase. Now EC 1.14.13.242, 3-hydroxy-2-methylpyridinecarboxylate monooxygenase

History
- EC 1.14.12.4 created 1972, deleted 2018
